# SLC22A1
Organism: Homo sapiens
Identifier: O15245
Protein name: Solute carrier family 22 member 1

Regulation collected from pathway and interaction resources:
HNF4A (Hepatocyte nuclear factor 4-alpha) acts on SLC22A1 [SPIKE; PMID 16436500]
AR (Androgen receptor) regulates transcription of SLC22A1 [HTRIdb; PMID 20610535]
HNF1A (Hepatocyte nuclear factor 1-alpha) induces transcription of SLC22A1 [ExTRI, NTNU.Curated; PMID 23922447]
Small molecules without a cited paper, each acts on SLC22A1: 216239, 667490 [CancerDrugsDB]
Binding partners, no direction known: CERS2 [HINT, HPRD, IntAct, Lit-BM-17, SPIKE; PMID 11543633, 21988832, 17145710]

Intercellular roles and location: cell surface, extracellular, plasma membrane, receptor, transmembrane, transporter